SLC25A3P1 (Homo sapiens): relations recorded in Comparative Toxicogenomics Database

SLC25A3P1 is affected by fulvestrant [PMID 31601247]; valproic acid [PMID 29154799].